Automatic matches of the figure's words to Homo sapiens gene names (unchecked): RIPK1, MLKL, RIPK3, NLRP3, GSDMD, KEAP1, PGAM5, AIFM1, FES, BAX

Caption: Reactive oxygen species (ROS) in the context of different types of cell death. The mitochondrial electron transport chain (ETC), ROS, oxidative stress and mitochondrial DNA (mtDNA) mutations are intricately linked in a feedback loop often described as the vicious cycle of mitochondrial dysfunction. The ETC, located in the inner mitochondrial membrane, is responsible for ATP production through oxidative phosphorylation. During this process, electron leakage from ETC complexes can lead to the formation of ROS, such as superoxide anions and hydrogen peroxide. While ROS are normal by-products of mitochondrial respiration, excessive production under pathological conditions, or ETC dysfunction causes oxidative stress, overwhelming cellular antioxidant defences. Oxidative stress is particularly detrimental to mtDNA, which resides near the ETC and lacks the protective histones and robust mechanisms of nuclear DNA (nDNA) repair. As a result, mtDNA is highly susceptible to oxidative damage, leading to mutations that impair the coding of critical ETC subunits. Dysfunctional ETC subunits exacerbate electron leakage and ROS production, creating a self-perpetuating cycle of damage. This vicious cycle promotes progressive mitochondrial dysfunction, marked by decreased ATP production, increased ROS and further mtDNA damage. Over time, this cascade contributes to different forms of cell death. The most studied is apoptosis (shown in red) in which ROS activate the intrinsic pathway as a consequence of DNA damage, pro-apoptotic BAX and BAK activation and ER stress, which can trigger UPR. Necroptosis (shown in blue) can also be triggered by ROS as a consequence of receptor-interacting protein kinases (RIPK1/3) activation and subsequent phosphorylation of mixed lineage kinase domain-like protein (MLKL) responsible for the cellular membrane pores formation. Ferroptosis (shown in orange) is marked by iron-dependent lipid peroxidation, with ROS being pivotal in its onset and progression. The process initiates with the Fenton reaction, in which ROS, predominantly produced by ETC activity, interact with ferrous ions (Fe2+) to generate highly reactive hydroxyl radicals. These radicals commence lipid peroxidation by removing hydrogen atoms from PUFAs, leading to the generation of PUFA radicals and ensuing PUFA peroxy radicals. Lipid peroxidation generates lipid hydroperoxides, which undermine cell membrane integrity, resulting in cell enlargement, membrane rupture and ferroptotic cell death. Similarly, excessive copper abundance in cells can lead to the Fenton reaction, where the loss of Fe-S clusters in proteins leads to cuproptosis (shown in green). ROS can also upregulate the expression of NLRP3, pro-caspase 1 and IL-1β expression and boost GSDMD cleavage, leading to pyroptotic cell death (shown in pink). Finally, excessive ROS production triggers KEAP1 modification, leading to the release of PGAM5 from its complex with KEAP1. PGAM5 then interacts with apoptosis-inducing factor mitochondria-associated 1 (AIFM1), dephosphorylating it at Ser116. This modification triggers the activation of AIFM1 and contributes to the initiation of oxeiptosis (shown in purple). Created in BioRender. Kciuk, M. (2025) https://BioRender.com/r8qgh1d
Paper: Oxeiptosis – potential in cancer treatment?. Mateusz Kciuk, et al. Expert Rev Mol Med. 2026;28(NA). PMC13148423, F2
Pathway figure: Reactive oxygen species (ROS) in the context of different types of cell death
